Tetrahydrofolate interconversion in Yersinia pseudotuberculosis serotype IB (strain PB1/+)

Class: One-carbon metabolism

Member: Bifunctional protein FolD, gene folD (YPTS_1085), UniProt B2K7N4, EC 1.5.1.5, 3.5.4.9
  (6R)-5,10-methylene-5,6,7,8-tetrahydrofolate + NADP(+) = (6R)-5,10-methenyltetrahydrofolate + NADPH [RHEA:22812]
  (6R)-5,10-methenyltetrahydrofolate + H2O = (6R)-10-formyltetrahydrofolate + H(+) [RHEA:23700]
  Function: Catalyzes the oxidation of 5,10-methylenetetrahydrofolate to 5,10-methenyltetrahydrofolate and then the hydrolysis of 5,10-methenyltetrahydrofolate to 10-formyltetrahydrofolate.
  Evidence for the pathway: by sequence model
Member: Serine hydroxymethyltransferase, gene glyA (YPTS_2978), UniProt B2K9S8, EC 2.1.2.1
  (6R)-5,10-methylene-5,6,7,8-tetrahydrofolate + glycine + H2O = (6S)-5,6,7,8-tetrahydrofolate + L-serine [RHEA:15481]
  Cofactors: pyridoxal 5'-phosphate
  Location: Cytoplasm
  Evidence for the pathway: by sequence model
